MNXR183312: reaction in the MetaNetX namespace

Reaction: sulfate (MNXM58) = sulfite (MNXM726339) + 2 e(-) (MNXM861)
Not balanced or not checked.
Compounds:
- sulfate (MNXM58; chebi:16189), O4S, charge -2, SMILES O=S(=O)([O-])[O-]
- sulfite (MNXM726339; chebi:17359), O3S, charge -2, SMILES O=S([O-])[O-]
- e(-) (MNXM861; chebi:10545)
EC numbers: 1.8.-.-

The same reaction in each source database:
- ModelSEED rxn40079: Sulfate = Sulfite + 2 e-
